Camphor leaf oil Drug Metabolism (SMP0129399)

Organism: Homo sapiens
Category: Metabolic

Compounds and other labels in the diagram:
Amino acids; Camphor; Protein